Mab-21
Organism: Homo sapiens
Source: UniProt family, family

Members (5):
1. CGAS, MAB21L1, MAB21L2, MAB21L3, MB21D2